Organism: Pseudomonas aeruginosa (strain ATCC 15692 / DSM 22644 / CIP 104116 / JCM 14847 / LMG 12228 / 1C / PRS 101 / PAO1)

Member: Putative quercetin 2,3-dioxygenase PA1205, gene PA1205, UniProt Q9I4D3, EC 1.13.11.24
  quercetin + O2 = 2-(3,4-dihydroxybenzoyloxy)-4,6-dihydroxybenzoate + CO [RHEA:15381]
  Cofactors: a divalent metal cation
Member: Putative quercetin 2,3-dioxygenase PA1210, gene PA1210, UniProt Q9I4C8, EC 1.13.11.24
  quercetin + O2 = 2-(3,4-dihydroxybenzoyloxy)-4,6-dihydroxybenzoate + CO [RHEA:15381]
  Cofactors: a divalent metal cation
  Function: Putative quercetin 2,3-dioxygenase.
Member: Putative quercetin 2,3-dioxygenase PA2418, gene PA2418, UniProt Q9I163, EC 1.13.11.24
  quercetin + O2 = 2-(3,4-dihydroxybenzoyloxy)-4,6-dihydroxybenzoate + CO [RHEA:15381]
  Cofactors: a divalent metal cation
  Function: Putative quercetin 2,3-dioxygenase.
Member: Putative quercetin 2,3-dioxygenase PA3240, gene PA3240, UniProt Q9HZ00, EC 1.13.11.24
  quercetin + O2 = 2-(3,4-dihydroxybenzoyloxy)-4,6-dihydroxybenzoate + CO [RHEA:15381]
  Cofactors: a divalent metal cation

Pathway: quercetin degradation (flavonoid metabolism) in Pseudomonas aeruginosa (strain ATCC 15692 / DSM 22644 / CIP 104116 / JCM 14847 / LMG 12228 / 1C / PRS 101 / PAO1).
